One subsystem of Lesiczka2024 - Genome-scale Metabolic Model Midichloria mitochondrii (BioModels MODEL2404170001), a genome-scale metabolic model of Candidatus Midichloria mitochondrii: 32 reactions and 18 genes.
The model assigns no subsystems; reactions are grouped by the KEGG pathway of their KEGG reaction, so a group may be only a fragment of its pathway.

1. Deoxycytidine kinase, EC 2.7.1.145, 2.7.1.213, 2.7.1.74
   ATP + Deoxycytidine → ADP + DCMP + H+  (cytosol)
   Genes: Ir9_Mm_00986
   Rhea 46040, 46041; KEGG R01666; MetaNetX MNXR95433

2. Cytidylate kinase (dCMP), EC 2.7.4.13, 2.7.4.14, 2.7.4.25
   ATP + DCMP ⇌ ADP + DCDP  (cytosol)
   Genes: Ir9_Mm_00508
   Rhea 25094, 25095; KEGG R01665; MetaNetX MNXR97053

3. Nucleoside-diphosphate kinase (ATP:dCDP), EC 2.7.4.6
   ATP + DCDP ⇌ ADP + DCTP  (cytosol)
   Genes: Ir9_Mm_00102
   Rhea 27678, 27679; KEGG R02326; MetaNetX MNXR101939

4. DCMP deaminase, EC 3.5.4.12
   DCMP + H2O + H+ → DUMP + Ammonium  (cytosol)
   Genes: Ir9_Mm_00344
   Rhea 22924, 22925; KEGG R01663; MetaNetX MNXR97185

5. Thymidylate synthase (FAD dependent), EC 2.1.1.148
   DUMP + H+ + 5,10-Methylenetetrahydrofolate + Nicotinamide adenine dinucleotide phosphate - reduced → DTMP + Nicotinamide adenine dinucleotide phosphate + 5,6,7,8-Tetrahydrofolate  (cytosol)
   Genes: Ir9_Mm_00531
   Rhea 29043, 29044; KEGG R06613; MetaNetX MNXR104890

6. DTMP kinase, EC 2.7.4.12, 2.7.4.13, 2.7.4.9
   ATP + DTMP ⇌ ADP + DTDP  (cytosol)
   Genes: Ir9_Mm_01101
   Rhea 13517, 13518; KEGG R02094; MetaNetX MNXR97804

7. Nucleoside-diphosphate kinase (ATP:dTDP), EC 2.7.4.6
   ATP + DTDP ⇌ ADP + DTTP  (cytosol)
   Genes: Ir9_Mm_00102
   Rhea 27682, 27683; KEGG R02093; MetaNetX MNXR101937

8. Uridylate kinase (dUMP), EC 2.7.4.13, 2.7.4.4, 2.7.4.9
   ATP + DUMP ⇌ ADP + DUDP  (cytosol)
   Genes: Ir9_Mm_00508 or Ir9_Mm_00597 or Ir9_Mm_01101
   Rhea 30655, 30656; KEGG R02098; MetaNetX MNXR105160

9. Nucleoside-diphosphate kinase (ATP:dUDP), EC 2.7.4.6
   ATP + DUDP ⇌ ADP + DUTP  (cytosol)
   Genes: Ir9_Mm_00102
   Rhea 28582, 28583; KEGG R02331; MetaNetX MNXR101938

10. DUTP diphosphatase, EC 3.6.1.-, 3.6.1.23, 3.6.1.9
   DUTP + H2O → DUMP + H+ + Diphosphate  (cytosol)
   Genes: Ir9_Mm_01209
   Rhea 10248, 10249; KEGG R02100; MetaNetX MNXR97822

11. Cytosine deaminase, EC 3.5.4.1
   Cytosine + H2O + H+ → Ammonium + Uracil  (cytosol)
   Genes: Ir9_Mm_00694
   Rhea 20605, 20606; KEGG R00974; MetaNetX MNXR96927

12. Dihydrouracil dehydrogenase (NADP), EC 1.3.1.2
   5,6-dihydrouracil + Nicotinamide adenine dinucleotide phosphate ⇌ H+ + Nicotinamide adenine dinucleotide phosphate - reduced + Uracil  (cytosol)
   Genes: Ir9_Mm_00084
   Rhea 18093, 18094; KEGG R00978; MetaNetX MNXR97814

13. ATP:cytidine 5'-phosphotransferase, EC 2.7.1.213, 2.7.1.48
   ATP + Cytidine → ADP + CMP + H+  (cytosol)
   Genes: Ir9_Mm_00986
   Rhea 24674, 24675; KEGG R00513; MetaNetX MNXR97041

14. Cytidine kinase (GTP), EC 2.7.1.213, 2.7.1.48
   Cytidine + GTP → CMP + GDP + H+  (cytosol)
   Genes: Ir9_Mm_00986
   Rhea 28162, 28163; KEGG R00517; MetaNetX MNXR97042

15. Cytidylate kinase (CMP), EC 2.7.4.14, 2.7.4.25
   ATP + CMP ⇌ ADP + CDP  (cytosol)
   Genes: Ir9_Mm_00508
   Rhea 11600, 11601; KEGG R00512; MetaNetX MNXR97047

16. Nucleoside-diphosphate kinase (ATP:CDP), EC 2.7.4.6
   ATP + CDP ⇌ ADP + CTP  (cytosol)
   Genes: Ir9_Mm_00102
   Rhea 25237, 25238; KEGG R00570; MetaNetX MNXR101936

17. Nucleoside-triphosphatase (CTP), EC 3.6.1.15, 3.6.1.5
   CTP + H2O → CDP + H+ + Phosphate  (cytosol)
   Genes: Ir9_Mm_00752
   Rhea 29387, 29388; KEGG R00569; MetaNetX MNXR102045

18. Ribonucleoside-diphosphate reductase (CDP), EC 1.17.4.1
   CDP + Reduced thioredoxin → DCDP + H2O + Oxidized thioredoxin  (cytosol)
   Genes: Ir9_Mm_00566 or Ir9_Mm_01274 or (Ir9_Mm_00566 and Ir9_Mm_00907) or (Ir9_Mm_00566 and Ir9_Mm_00907 and Ir9_Mm_01274)
   KEGG R02024; MetaNetX MNXR104064

19. Thioredoxin reductase (NADPH), EC 1.6.4.5, 1.8.1.9
   H+ + Nicotinamide adenine dinucleotide phosphate - reduced + Oxidized thioredoxin → Nicotinamide adenine dinucleotide phosphate + Reduced thioredoxin  (cytosol)
   Genes: Ir9_Mm_00258 or Ir9_Mm_00375 or Ir9_Mm_01274 or (Ir9_Mm_00258 and Ir9_Mm_01274)
   KEGG R02016; MetaNetX MNXR104766

20. Ribonucleoside-diphosphate reductase (UDP), EC 1.17.4.1
   Reduced thioredoxin + UDP → DUDP + H2O + Oxidized thioredoxin  (cytosol)
   Genes: Ir9_Mm_00566 or Ir9_Mm_01274 or (Ir9_Mm_00566 and Ir9_Mm_00907) or (Ir9_Mm_00566 and Ir9_Mm_00907 and Ir9_Mm_01274)
   KEGG R02018; MetaNetX MNXR104066

21. ITP:cytidine 5'-phosphotransferase, EC 2.7.1.48
   Cytidine + ITP → CMP + H+ + IDP  (cytosol)
   Genes: Ir9_Mm_00986
   KEGG R00962; MetaNetX MNXR100885

22. 5-Methylcytosine aminohydrolase, EC 3.5.4.1
   5-Methylcytosine + H2O + H+ → Ammonium + Thymine  (cytosol)
   Genes: Ir9_Mm_00694
   Rhea 30759, 30760; KEGG R01411; MetaNetX MNXR101425

23. Nucleoside-diphosphate kinase (ATP:UDP), EC 2.7.4.6
   ATP + UDP ⇌ ADP + UTP  (cytosol)
   Genes: Ir9_Mm_00102
   Rhea 25098, 25099; KEGG R00156; MetaNetX MNXR101935

24. CTP synthase  NH3, EC 6.3.4.2
   ATP + Ammonium + UTP → ADP + CTP + 2 H+ + Phosphate  (cytosol)
   Genes: Ir9_Mm_00655
   Rhea 16597, 16598; KEGG R00571; MetaNetX MNXR96944

25. CTP synthase (glutamine), EC 6.3.4.2
   ATP + L-Glutamine + H2O + UTP → ADP + CTP + L-Glutamate + 2 H+ + Phosphate  (cytosol)
   Genes: Ir9_Mm_00655
   Rhea 26426, 26427; KEGG R00573; MetaNetX MNXR96945

26. Nucleoside triphosphate pyrophosphorylase (utp), EC 3.6.1.8, 3.6.1.9
   H2O + UTP → H+ + Diphosphate + UMP  (cytosol)
   Genes: Ir9_Mm_01189
   Rhea 29395, 29396; KEGG R00662; MetaNetX MNXR102055

27. UMP kinase, EC 2.7.4.14, 2.7.4.22, 2.7.4.4
   ATP + UMP ⇌ ADP + UDP  (cytosol)
   Genes: Ir9_Mm_00508 or Ir9_Mm_00597
   Rhea 24400, 24401; KEGG R00158; MetaNetX MNXR105118

28. Orotidine-5'-phosphate decarboxylase, EC 4.1.1.23
   H+ + Orotidine 5'-phosphate → CO2 + UMP  (cytosol)
   Rhea 11596, 11597; KEGG R00965; MetaNetX MNXR102190

29. Orotate phosphoribosyltransferase, EC 2.4.2.10
   Orotidine 5'-phosphate + Diphosphate ⇌ Orotate + 5-Phospho-alpha-D-ribose 1-diphosphate  (cytosol)
   Rhea 10380, 10381; KEGG R01870; MetaNetX MNXR102231

30. Uridine kinase  ATPUridine, EC 2.7.1.213, 2.7.1.48
   ATP + Uridine → ADP + H+ + UMP  (cytosol)
   Genes: Ir9_Mm_00986
   Rhea 16825, 16826; KEGG R00964; MetaNetX MNXR105162

31. Uridine kinase (GTP:Uridine), EC 2.7.1.48
   GTP + Uridine → GDP + H+ + UMP  (cytosol)
   Genes: Ir9_Mm_00986
   Rhea 27650, 27651; KEGG R00968; MetaNetX MNXR105163

32. Uridine kinase (ITP:Uridine), EC 2.7.1.48
   ITP + Uridine → H+ + IDP + UMP  (cytosol)
   Genes: Ir9_Mm_00986
   KEGG R00970; MetaNetX MNXR105164

Genes: Ir9_Mm_00986, Ir9_Mm_00694, Ir9_Mm_00655, Ir9_Mm_00508, Ir9_Mm_00344, Ir9_Mm_01101, Ir9_Mm_00084, Ir9_Mm_01209, Ir9_Mm_00102, Ir9_Mm_00752, Ir9_Mm_01189, Ir9_Mm_00566, Ir9_Mm_01274, Ir9_Mm_00907, Ir9_Mm_00531, Ir9_Mm_00258, Ir9_Mm_00375, Ir9_Mm_00597

Subsystem: Pyrimidine metabolism